# EPHB3
Type: protein
Organism: Homo sapiens
Identifier: P54753
Protein name: Ephrin type-B receptor 3

Curated causal relations that act on it:
EFNB1 (Ephrin-B1) up-regulates EPHB3 by binding.
  Evidence (PMID 9330863; Homo sapiens): The activation of eph receptors by their ligands, which are membrane-anchored molecules, involves a cell-cell recognition event that often causes cell repulsion.

EFNB2 (Ephrin-B2) up-regulates EPHB3 by binding.
  Evidence (PMID 8559144; Homo sapiens): Lerk-5 is a ligand for both elk and hek and induces receptor phosphorylation
  Evidence (PMID 9330863; Homo sapiens): Lerk-5 is a ligand for both elk and hek and induces receptor phosphorylation

EFNB3 (Ephrin-B3) up-regulates EPHB3 by binding.
  Evidence (PMID 9484836; Homo sapiens): Ephrin-b3, a ligand for the receptor ephb3, expressed at the midline of the developing neural tube.
  Evidence (PMID 9330863; Homo sapiens): Receptors of the epha group preferentially interact with glycosylphosphatidylinositol (gpi)-linked ligands (of the ephrin-a subclass, which comprises five ligands), while receptors of the ephb group preferentially interact with transmembrane ligands (of the ephrin-b subclass, which comprises three ligands) (table 1). In either case, binding of a ligand results in eph receptor autophosphorylation on tyrosine residues and activation of the kinase activity of the eph receptor

EPHB3 (Ephrin type-B receptor 3) up-regulates the activity of EPHB3 by phosphorylation at Tyr614 (VYIDPFTyEDPNEAV).
  Evidence (PMID 9674711; in vitro): Tyrosine-614, the major autophosphorylation site of the receptor tyrosine kinase HEK2, functions as multi-docking site for SH2-domain mediated interactions. a single amino acid substitution (Y614F) clearly reduces the phosphotyrosine content of HEK2 and abrogates its ability to bind rasGAP, Crk and Fyn indicating that this residue functions as major phosphorylation and multi-docking site.